Organism: Gloeothece citriformis (strain PCC 7424) (Cyanothece sp. (strain PCC 7424))

Sub-pathway: D-glyceraldehyde 3-phosphate and acetaldehyde from 2-deoxy-alpha-D-ribose 1-phosphate
Step 2 of 2: Deoxyribose-phosphate aldolase, gene deoC (PCC7424_2833), UniProt B7K8P2, EC 4.1.2.4
  2-deoxy-D-ribose 5-phosphate = D-glyceraldehyde 3-phosphate + acetaldehyde [RHEA:12821]
  Location: Cytoplasm
  Evidence for the pathway: by sequence model

Pathway: 2-deoxy-D-ribose 1-phosphate degradation (carbohydrate degradation) in Gloeothece citriformis (strain PCC 7424) (Cyanothece sp. (strain PCC 7424)).
